camk2b1 (ZFIN:ZDB-GENE-030131-9588)
GO-CAM causal activity model. Organism: Danio rerio.

Annotated activities:
- camk2b1 has kinase activity [mutant phenotype: PMID 22028883]